Reactions and enzymes of one metabolic pathway
1. NADH + ubiquinone + 6 H+[side 1] = NAD+ + ubiquinol + 7 H+[side 2]
   enzyme: NADH:ubiquinone reductase (H+-translocating) (EC 7.1.1.2) [Homo sapiens NDUFS1, NDUFS2, NDUFS3, NDUFS7, NDUFS8, NDUFV1, NDUFV2, MT-ND1, MT-ND2, MT-ND3, MT-ND4L, MT-ND4; Mus musculus Ndufs1, Ndufs2, Ndufs3, Ndufs7, Ndufs8, Ndufv1, Ndufv2, Mtnd1, mt-Nd2, mt-Nd3, Mtnd4l, Mtnd4; Arabidopsis thaliana At1g79010, At1g16700, EMB1467, NAD7, NAD9, At5g11770, At5g08530, At4g02580, ND1, ND2, ND3, ND4L; Bacillus subtilis subsp. subtilis str. 168 ahpF]; NADH:ubiquinone reductase (Na+-transporting) (EC 7.2.1.1); NADPH dehydrogenase (quinone) (EC 1.6.5.10) [Homo sapiens CBR3, CBR4; Mus musculus Cbr3, Cbr4; Escherichia coli K-12 mdaB, nfsA]; NADH dehydrogenase (quinone) (EC 1.6.5.11); NAD(P)H dehydrogenase (quinone) (EC 1.6.5.2) [Homo sapiens NQO1; Mus musculus Nqo1; Escherichia coli K-12 chrR, kefF, kefG, nfsB, wrbA, qorB; Arabidopsis thaliana FQR1, At4g27270, At4g36750, At5g58800, NQR]; NADH:quinone reductase (non-electrogenic) (EC 1.6.5.9) [Saccharomyces cerevisiae S288C NDE1, NDE2, NDI1; Escherichia coli K-12 ndh; Arabidopsis thaliana NDA1, NDA2, NDB1, NDB2, NDB3, NDB4, NDC1]; NADH dehydrogenase (EC 1.6.99.3); dihydrolipoyl dehydrogenase (EC 1.8.1.4) [Homo sapiens DLD; Mus musculus Dld; Saccharomyces cerevisiae S288C LPD1; Escherichia coli K-12 lpdA; Arabidopsis thaliana LPD1, LPD2; Bacillus subtilis subsp. subtilis str. 168 pdhD, bfmBC, acoL]; alcohol dehydrogenase (EC 1.1.1.1) [Homo sapiens ADH1A, ADH1B, ADH1C, ADH6, ADH7, ADH5; Mus musculus Adh1, Adh7, Adh5; Saccharomyces cerevisiae S288C ADH1, ADH2, ADH3, ADH4, ADH5, SFA1; Escherichia coli K-12 yiaY, adhE, adhP, eutG, frmA; Arabidopsis thaliana ADH1, At1g22430, At1g22440, At1g32780, At1g64710, At4g22110, At5g24760, At5g42250, ADH2]
   note: natural substrates, multi-step reaction
   ids: KEGG R02163; MetaCyc NADH-DEHYDROG-A-RXN,RXN0-5330; SABIO-RK 11397,566; BRENDA BR36921,BS377313
2. nitrate + ubiquinol = nitrite + ubiquinone + H2O
   enzyme: nitrate reductase (quinone) (EC 1.7.5.1) [Escherichia coli K-12 narG, narH, narI, narV, narY, narZ; Bacillus subtilis subsp. subtilis str. 168 narG, narH, narI];  (EC 1.7.99)
   note: respiratory nitrate reductase; natural substrates
   ids: KEGG R02165; MetaCyc RXN0-6369,RXN0-7124; BRENDA BS406136
Gene names in square brackets are Swiss-Prot proteins with that EC number.

Pathway: nitrate reduction VIIIb (dissimilatory) (MetaCyc pathway; reactions matched in BKMS-react)